MNXR112443: R08953

Reaction: aldosterone hemiacetal = aldosterone
Mass and charge balanced.
Compounds:
- aldosterone hemiacetal (MNXM726397; chebi:30834), C21H28O5, charge 0, SMILES C[C@]12CCC(=O)C=C1CC[C@@H]1[C@@H]2[C@@H]2C[C@]3(C(O)O2)[C@@H](C(=O)CO)CC[C@@H]13
- aldosterone (MNXM728835; chebi:27584), C21H28O5, charge 0, SMILES C[C@]12CCC(=O)C=C1CC[C@@H]1[C@@H]2[C@@H](O)C[C@]2(C=O)[C@@H](C(=O)CO)CC[C@@H]12

The same reaction in each source database:
- KEGG R08953: Aldosterone <=> Aldosterone hemiacetal
- Rhea 74559: aldosterone = aldosterone hemiacetal
- ModelSEED rxn15879 (R08953): Aldosterone = Aldosterone hemiacetal
